Organism: Escherichia coli O7:K1 (strain IAI39 / ExPEC)

Member: Cysteine desulfurase IscS, gene iscS (ECIAI39_2731), UniProt B7NRH9, EC 2.8.1.7
  (sulfur carrier)-H + L-cysteine = (sulfur carrier)-SH + L-alanine [RHEA:43892]
  Cofactors: pyridoxal 5'-phosphate
  Location: Cytoplasm
  Function: Master enzyme that delivers sulfur to a number of partners involved in Fe-S cluster assembly, tRNA modification or cofactor biosynthesis. Catalyzes the removal of elemental sulfur and selenium atoms from cysteine and selenocysteine to produce alanine. Functions as a sulfur delivery protein for Fe-S cluster synthesis onto IscU, an Fe-S scaffold assembly protein, as well as other S acceptor proteins. Also functions as a selenium delivery protein in the pathway for the biosynthesis of selenophosphate.
  Evidence for the pathway: by sequence model
Member: Cysteine desulfuration protein SufE, gene sufE (ECIAI39_1379), UniProt B7NTV7
  Location: Cytoplasm
  Function: Participates in cysteine desulfuration mediated by SufS. Cysteine desulfuration mobilizes sulfur from L-cysteine to yield L-alanine and constitutes an essential step in sulfur metabolism for biosynthesis of a variety of sulfur-containing biomolecules. Functions as a sulfur acceptor for SufS, by mediating the direct transfer of the sulfur atom from the S-sulfanylcysteine of SufS, an intermediate product of cysteine desulfuration process.
  Evidence for the pathway: by sequence model
Member: Cysteine desulfurase, gene sufS (ECIAI39_1378), UniProt B7NTV6, EC 2.8.1.7, 4.4.1.16
  (sulfur carrier)-H + L-cysteine = (sulfur carrier)-SH + L-alanine [RHEA:43892]
  L-selenocysteine + AH2 = hydrogenselenide + L-alanine + A + H(+) [RHEA:11632]
  Cofactors: pyridoxal 5'-phosphate
  Location: Cytoplasm
  Function: Cysteine desulfurases mobilize the sulfur from L-cysteine to yield L-alanine, an essential step in sulfur metabolism for biosynthesis of a variety of sulfur-containing biomolecules. Component of the suf operon, which is activated and required under specific conditions such as oxidative stress and iron limitation. Acts as a potent selenocysteine lyase in vitro, that mobilizes selenium from L-selenocysteine. Selenocysteine lyase activity is however unsure in vivo.
  Evidence for the pathway: by sequence model

Pathway: iron-sulfur cluster biosynthesis (cofactor biosynthesis) in Escherichia coli O7:K1 (strain IAI39 / ExPEC).
